Caption: Expression heatmaps of essential metabolic genes in the carotenoid synthesis pathway for (a) P. pubescens and (b) P. alkekengi fruits
Paper: Unraveling the Genetic Control of Pigment Accumulation in Physalis Fruits. Wennan Zhao, et al. Int J Mol Sci. 2024 Sep;25(18). PMC11432741, F7
Pathway figure: Expression heatmaps of essential metabolic genes in the carotenoid synthesis pathway for (a) P
